Pathway: UDP-alpha-D-xylose biosynthesis
Organism: Homo sapiens (Human)

Class: Nucleotide-sugar biosynthesis

Sub-pathway: UDP-alpha-D-xylose from UDP-alpha-D-glucuronate
Step 1 of 1: UDP-glucuronic acid decarboxylase 1, gene UXS1, UniProt Q8NBZ7, EC 4.1.1.35
  UDP-alpha-D-glucuronate + H(+) => UDP-alpha-D-xylose + CO2 [RHEA:23916] PMID:22810237, PMID:23656592, PMID:25521717, PMID:40836090
  Cofactors: NAD(+)
  Regulation: Under low NAD(+) conditions, UXS1 forms an inactive UDP-4-ketoxylose intermediate bound to NADH, impairing the synthesis of core tetrasaccharide (PubMed:40836090). The inactive NADH-bound UXS1 can be rescued by UDP-4-keto-6-deoxyglucose, produced by TGDS, which mimics the UDP-4-ketoxylose intermediate and acts as an enzyme-rescue metabolite (PubMed:40836090). UDP-4-keto-6-deoxyglucose is used by the inactive NADH-bound UXS1 to produce UDP-6-deoxyglucose and NAD(+) within the catalytic pocket of UXS1, regenerating the essential cofactor NAD(+) (PubMed:40836090).
  Location: Golgi apparatus, Golgi stack membrane; Single-pass type II membrane protein. Endoplasmic reticulum membrane; Single-pass type II membrane protein
  Function: Catalyzes the NAD-dependent decarboxylation of UDP-glucuronic acid to UDP-xylose (PubMed:22810237, PubMed:23656592, PubMed:25521717, PubMed:40836090). Necessary for the biosynthesis of the core tetrasaccharide in glycosaminoglycan biosynthesis (PubMed:22810237, PubMed:23656592, PubMed:25521717, PubMed:40836090). Catalyzes the synthesis of UDP-xylose in two steps: the hydroxyl group of UDP-glucuronic acid is first oxidized using an enzyme-bound NAD(+) as electron acceptor, favoring the decarboxylation yielding a UDP-4-ketoxylose reaction intermediate and a reduced cofactor NADH bound to the catalytic pocket (PubMed:22810237, PubMed:40836090). In the second step, the 4-keto group is reduced resulting in UDP-xylose and the restoration of the enzyme to its NAD(+)-bound form (PubMed:22810237, PubMed:40836090).
  Evidence for the pathway: curator inference (PMID:22810237, PMID:23656592, PMID:25521717)
